Pyruvate Metabolism in Escherichia coli O139:H28 str. E24377A
Subsystem of iEcE24377_1341, a genome-scale metabolic model of Escherichia coli O139:H28 str. E24377A. It holds 11 reactions and 29 genes.

reaction | equation | compartment | EC | gene rule | PMID
ACKr: Acetate kinase | Acetate + ATP <=> Acetyl phosphate + ADP | cytosol | 2.7.2.15, 2.7.2.1 | tdcD [EcE24377A_3589] or ackA [EcE24377A_2590] or purT [EcE24377A_2079] | -
PTAr: Phosphotransacetylase | Acetyl-CoA + Phosphate <=> Acetyl phosphate + CoA | cytosol | 2.3.1.8 | EcE24377A_2591 or pta [EcE24377A_2735] | -
ACS: Acetyl-CoA synthetase | Acetate + ATP + CoA => Acetyl-CoA + AMP + Diphosphate | cytosol | 6.2.1.1 | acsA [EcE24377A_4625] | -
ACALD: Acetaldehyde dehydrogenase (acetylating) | Acetaldehyde + CoA + NAD+ <=> Acetyl-CoA + H+ + NADH | cytosol | 1.2.1.10 | mhpF [EcE24377A_0375] or adhE [EcE24377A_1389] | -
POR5: Pyruvate synthase | CoA + 2 Flavodoxin semi oxidized + Pyruvate <=> Acetyl-CoA + CO2 + 2 Flavodoxin reduced + H+ | cytosol | - | (fldA [EcE24377A_0712] and ydbK [EcE24377A_1561]) or (fldB [EcE24377A_3221] and ydbK [EcE24377A_1561]) | -
ALCD2x: Alcohol dehydrogenase (ethanol) | Ethanol + NAD+ <=> Acetaldehyde + H+ + NADH | cytosol | 1.1.1.71, 1.1.1.1 | EcE24377A_1660 or adhE [EcE24377A_1389] or EcE24377A_0381 | -
LDH_D: D-lactate dehydrogenase | D-Lactate + NAD+ <=> H+ + NADH + Pyruvate | cytosol | 1.1.1.28 | dld [EcE24377A_2423] or idhA [EcE24377A_1565] | -
PFL: Pyruvate formate lyase | CoA + Pyruvate => Acetyl-CoA + Formate | cytosol | 2.3.1.54 | (pflA [EcE24377A_0980] and pflB2 [EcE24377A_1000]) or (pflA [EcE24377A_0980] and pflB1 [EcE24377A_3588]) or (EcE24377A_4490 and EcE24377A_4491) or ((pflA [EcE24377A_0980] and pflB2 [EcE24377A_1000]) and grcA [EcE24377A_2866]) | -
FHL: Formate-hydrogen lyase | Formate + H+ => CO2 + Hydrogen | cytosol | - | fdhF [EcE24377A_4635] and hycG [EcE24377A_3007] and hycF [EcE24377A_3008] and EcE24377A_2769 and hycD [EcE24377A_3010] and hycC [EcE24377A_3011] and hycB [EcE24377A_3012] | - Closed in the default model.
PFOR: Pyruvate flavodoxin oxidoreductase | CoA + Flavodoxin (oxidized) - obsolete + H+ + Pyruvate => Acetyl-CoA + CO2 + Flavodoxin (reduced) - obsolete | cytosol | 1.2.7.-, 1.2.7.1 | (fldA [EcE24377A_0712] and ydbK [EcE24377A_1561]) or (fldB [EcE24377A_3221] and ydbK [EcE24377A_1561]) | -
OAADC: Oxaloacetate decarboxylase | H+ + Oxaloacetate => CO2 + Pyruvate | cytosol | 4.1.1.3, 1.1.1.38, 1.1.1.40 | eda [EcE24377A_2080] | -

Genes: mhpF, adhE, tdcD, ackA, purT, acsA, EcE24377A_1660, EcE24377A_0381, fdhF, hycG, hycF, EcE24377A_2769, hycD, hycC, hycB, dld, idhA, eda, pflA, pflB2, pflB1, EcE24377A_4490, EcE24377A_4491, grcA, fldA, ydbK, fldB, EcE24377A_2591, pta